Curated chemical-gene interactions, Comparative Toxicogenomics Database
Organism: Salmo salar

The compound results in increased expression of mRNA:
- CYP1A (PMID 12408642)

The compound results in increased expression of protein:
- CYP1A (PMID 12408642)

Compound: beta-Naphthoflavone (MeSH D019324)
